Pathway figure: Oxalate-induced apoptosis through ERS-ROS–NFKB signalling pathway in renal tubular epithelial cell
Paper: Oxalate-induced apoptosis through ERS-ROS–NF-κB signalling pathway in renal tubular epithelial cell. Shaoxiong Ming, et al. Mol Med. 2022;28:88. PMC9347104, F1
Possible Homo sapiens genes, matched automatically to the figure's text: ELF2, ATF6, XBP1
Possible Mus musculus genes, matched automatically to the figure's text: Gig, Elf2, Atf6, Xbp1

Caption: Oxalate induces renal tubular epithelial cell injury by activating ERS/ROS/NF-κB signaling pathway
